Pathway: fatty acid biosynthesis
Organism: Acholeplasma laidlawii (strain PG-8A)

Class: Lipid metabolism

Member: Beta-ketoacyl-[acyl-carrier-protein] synthase III, gene fabH (ACL_0461), UniProt A9NFF0, EC 2.3.1.180
  malonyl-[ACP] + acetyl-CoA + H(+) = 3-oxobutanoyl-[ACP] + CO2 + CoA [RHEA:12080]
  Location: Cytoplasm
  Function: Catalyzes the condensation reaction of fatty acid synthesis by the addition to an acyl acceptor of two carbons from malonyl-ACP. Catalyzes the first condensation reaction which initiates fatty acid synthesis and may therefore play a role in governing the total rate of fatty acid production. Possesses both acetoacetyl-ACP synthase and acetyl transacylase activities. Its substrate specificity determines the biosynthesis of branched-chain and/or straight-chain of fatty acids.
  Evidence for the pathway: by sequence model
